MNXR197256: reaction in the MetaNetX namespace

Reaction: 2-oxopent-4-enoate (MNXM1364411) + 2 H(+) (MNXM1) + benzoate (MNXM217) = HPK (MNXM1371071) + H2O (WATER)
Mass and charge balanced.
Compounds:
- 2-oxopent-4-enoate (MNXM1364411; chebi:11641), C5H5O3, charge -1, SMILES C=CCC(=O)C(=O)[O-]
- H(+) (MNXM1; mnx:PROTON), H, charge 1, SMILES [H+]
- benzoate (MNXM217; chebi:16150), C7H5O2, charge -1, SMILES O=C([O-])C1=CC=CC=C1
- HPK (MNXM1371071; chebi:228828), C12H10O4, charge 0, SMILES O=C(O)C(=O)/C=C/CC(=O)C1=CC=CC=C1
- H2O (WATER; mnx:WATER), H2O, charge 0, SMILES [H]O[H]

The same reaction in each source database:
- ModelSEED rxn41777: H2O + 2,6-Dioxo-6-phenylhexa-3-enoate = H+ + Benzoate + (2Z)-2-hydroxypenta-2,4-dienoate
